Ltc4s, leukotriene C4 synthase (Mus musculus)

Lipid-related gene in the LIPID MAPS Proteome Database (LMP002502). Gene ID 17001. UniProt Q60860.

Synonyms: -
Map Location: 11 11 B1.1-B1.2
EC Number: 4.4.1.20
Catalytic Activity: Leukotriene C(4) = leukotriene A(4) + glutathione.
Function: Catalyzes the conjugation of leukotriene A4 with reduced glutathione to form leukotriene C4.
Similarity: Belongs to the MAPEG family. {ECO:0000305}.
Subcellular Location: Nucleus outer membrane {ECO:0000250}; Multi- pass membrane protein {ECO:0000250}. Endoplasmic reticulum membrane {ECO:0000250}; Multi-pass membrane protein {ECO:0000250}.
Subunit: Homotrimer. Interacts with ALOX5AP and ALOX5 (By similarity). {ECO:0000250}.
Tissue Specificity: Widely expressed. {ECO:0000269 PubMed:8706658}.
KEGG pathways: Arachidonic acid metabolism
Reactome pathways: Synthesis of 5-eicosatetraenoic acids; Synthesis of Lipoxins (LX)
GO function: enzyme activator activity (IEA); glutathione peroxidase activity (IBA); glutathione transferase activity (IBA); leukotriene-C4 synthase activity (IDA); lipid binding (IDA)
GO process: leukotriene biosynthetic process (IBA); leukotriene metabolic process (IDA); oxidation-reduction process (IBA)
GO component: endoplasmic reticulum (IBA); integral component of membrane (IEA); nuclear envelope (ISS)
Domains: 5-lipoxygenase-activating protein; FLAP/GST2/LTC4S, conserved site; Membrane associated eicosanoid/glutathione metabolism-like domain; Membrane-associated, eicosanoid/glutathione metabolism (MAPEG) protein